MAPK12
Organism: Homo sapiens
Modification: phosphorylation
Protein name: Mitogen-activated protein kinase 12

Substrates and sites (the sources may list a subunit or partner of the modifying enzyme):
ATF2: Thr71 [NCI-PID, PhosphoSite, RLIMS-P, Sparser; PMID 11238375, 9029150]
CCND3: Thr283 [PhosphoSite, phosphoELM]
CTNNB1: Ser605 [PhosphoSite, Sparser; PMID 32895507]
DLG1: Ser122 [PhosphoSite]; Ser158 [PhosphoSite, Sparser; PMID 20643107]; Thr209 [PhosphoSite]; Ser443 [PhosphoSite]
EEF2K: Ser396 [HPRD, KEA, PhosphoSite, SIGNOR, phosphoELM; PMID 12171600, 14709557]
ETS1: Thr38 [KEA; PMID 11948414, 12048211, 8761310]
GJA1: Ser255 [KEA; PMID 12637502, 15605363, 8631994, 9535909]; Ser282 [KEA; PMID 12637502, 15605363, 8631994, 9535905]
HSF1: Ser303 [PhosphoSite]; Ser307 [PhosphoSite]; Ser326 [PhosphoSite]
HSP90AA1: Ser595 [PhosphoSite]
HTRA2: Ser142 [PhosphoSite]
KAT5: Thr106 [PhosphoSite]; Thr158 [PhosphoSite]
KRT8: Ser74 [SIGNOR; PMID 11788583]
MAPK12: Ser3 [HPRD, KEA, PhosphoSite, phosphoELM; PMID 10567720, 19413330]
MAPT: Thr123 [HPRD, KEA; PMID 11181841, 18510355, 7566346, 9199504, 9771888, 9832145]; Ser144 [HPRD, KEA; PMID 12226093, 12387894, 1330687, 19413330, 19415658, 7566346, 9199504, 9565682, 9771888, 9832145, 15302935]; Thr147 [HPRD, KEA; PMID 11181841, 12226093, 12387894, 12435421, 19413330, 19562805, 9199504, 9546672, 9565682, 9771888, 9832145]; Thr173 [HPRD, KEA; PMID 12387894, 17287340, 19651622, 20068231, 7566346, 9199504, 9353289, 9565682, 9735171, 9771888, 9832145]; Thr181 [HPRD, KEA; PMID 11181841, 18510355, 7566346, 9199504, 9771888, 9832145]; Ser202 [HPRD, KEA; PMID 12226093, 12387894, 1330687, 19413330, 19415658, 7566346, 9199504, 9565682, 9771888, 9832145, 15302935]; Thr205 [HPRD, KEA; PMID 11181841, 12226093, 17078951, 19413330, 19562805, 9199504, 9565682, 9771888, 12387894, 12435421, 9546672, 9832145]; Thr231 [HPRD, KEA; PMID 12387894, 17078951, 17287340, 19651622, 20068231, 7566346, 9199504, 9353289, 9565682, 9735171, 9771888, 9832145]; Ser231 [HPRD, KEA; PMID 11104762, 9199504]; Ser232 [HPRD; PMID 11104762, 9199504]; Ser262 [HPRD, KEA; PMID 11104762, 9199504]; Ser320 [HPRD, KEA; PMID 11104762, 9199504]; Ser396 [NCI-PID, PhosphoSite; PMID 9199504, 9202310]; Ser404 [PhosphoSite]; Thr498 [HPRD, KEA, NCI-PID, SIGNOR; PMID 11181841, 18510355, 7566346, 9199504, 9771888, 9832145, 9202310]; Ser519 [HPRD, KEA, NCI-PID, SIGNOR; PMID 12226093, 12387894, 1330687, 19413330, 19415658, 7566346, 9199504, 9565682, 9771888, 9832145, 15302935, 9202310]; Thr522 [HPRD, KEA, NCI-PID, SIGNOR, Sparser; PMID 11181841, 12226093, 19413330, 19562805, 9199504, 9565682, 9771888, 12387894, 12435421, 9546672, 9832145, 17078951, 30408169, 30618585, 33013322, 9202310]; Ser537 [HPRD, PhosphoSite, phosphoELM]; Thr540 [HPRD, PhosphoSite, phosphoELM]; Thr548 [HPRD, KEA, SIGNOR; PMID 12387894, 17287340, 19651622, 20068231, 7566346, 9199504, 9353289, 9565682, 9735171, 9771888, 9832145, 17078951]; Thr566 [HPRD, PhosphoSite, phosphoELM]; Ser579 [HPRD; PMID 11104762, 9199504]; Ser637 [HPRD, KEA, SIGNOR; PMID 11104762, 9199504]; Ser655 [HPRD, PhosphoSite]; Ser731 [HPRD, PhosphoSite, phosphoELM]; Ser739 [HPRD, NCI-PID, PhosphoSite, phosphoELM; PMID 9199504, 9202310]
MEF2A: Thr312 [KEA, Reactome; PMID 10849446, 9858528]; Thr319 [KEA, Reactome; PMID 10849446, 9858528]; Ser355 [KEA; PMID 10849446]
MEF2C: Ser387 [KEA; PMID 9069290, 9384584]
MEF2D: Ser180 [KEA; PMID 10849446]
MYOD1: Ser200 [PhosphoSite, SIGNOR; PMID 20026657]; Ser201 [PhosphoSite, SIGNOR; PMID 20026657]
NUP62: Thr269 [PhosphoSite, SIGNOR; PMID 30401435]; Ser272 [PhosphoSite, SIGNOR; PMID 30401435]
PFKFB3: Ser467 [SIGNOR, Sparser; PMID 32580961]
PTPN3: Ser459 [PhosphoSite, Sparser; PMID 24962213, 30875834]
RCSD1: Ser108 [SIGNOR, dbPTM; PMID 15850461, 19690332]
RXRA: Thr82 [KEA; PMID 12048211]; Ser260 [KEA; PMID 10377179, 12048211]
SGK1: Ser78 [KEA; PMID 11254654]
SH3BP5: Ser194 [KEA; PMID 15158451]; Ser264 [HPRD, KEA; PMID 15158451, 16964243, 18669648, 19413330, 20068231]; Ser351 [HPRD, KEA, SIGNOR; PMID 15158451]; Ser421 [HPRD, KEA, PhosphoSite, SIGNOR, phosphoELM; PMID 15158451, 16964243, 18669648, 19413330, 20068231]
SNTA1: Ser193 [HPRD, KEA, PhosphoNetworks, PhosphoSite, REACH, SIGNOR, phosphoELM; PMID 10212242, 18669648, 19413330, 17081983]; Ser201 [HPRD, KEA, PhosphoNetworks, PhosphoSite, RLIMS-P, SIGNOR, phosphoELM; PMID 10212242, 20068231]
SREBF1: Ser63 [PhosphoSite]; Thr426 [PhosphoSite]
TP53: Ser33 [PhosphoSite, Sparser; PMID 24818748]
TP53BP1: Thr1609 [SIGNOR; PMID 24703952]
UBXN1: Ser200 [dbPTM; PMID 15362974, 17287340]